PAH
Homo sapiens, PhosphoSitePlus disease-associated sites

Proteins with increased modification (1):
- PDHA1 (pyruvate dehydrogenase E1 subunit alpha 1): S293-p increased; PMID 29070699

Proteins with changes both ways (1):
- CAPN2 (calpain 2): S50-p increased; S369-p decreased; PMID 26248159
